Pathway figure: Inhibitory targeting cGAS-STING-TBK1 axis: Emerging strategies for autoimmune diseases therapy
Paper: Inhibitory targeting cGAS-STING-TBK1 axis: Emerging strategies for autoimmune diseases therapy. Min Zhang, et al. Front Immunol. 2022;13:954129. PMC9511411, F4
Candidate Homo sapiens genes, from OCR of the figure and alias matching: TYK2, JAK1, STAT1, STAT2, IRF3, TBK1

Caption: cGAS-STING-mediated signaling pathways:1) cGAS-STING-IRF3pathway; 2) cGAS-STING mediated NF-κb pathway activation; 3) cGAS -STING induced autophagy process.
